TLE1P1 (Homo sapiens): relations recorded in Comparative Toxicogenomics Database

TLE1P1 is affected by S-(1,2-dichlorovinyl)-L-cysteine [PMID 35811015]; lipopolysaccharide [PMID 35811015]; temozolomide [PMID 31758290].